# ESX secretion-associated protein EspC/F
KEGG ortholog K27089
Symbol: espC_F

Genes in model organisms
* Mycobacterium tuberculosis H37Rv: espC, espF
